ybhL
Escherichia coli K-12 MG1655, RegulonDB 14.5

Location: 819884-820588, forward strand
Promoter sequences: the transcription start is the capital letter

Genes in order:
1. ybhL (b0786): Bax1-I family protein YbhL

Transcription units:
- ybhL, from promoter ybhLp (sigma70), start -26 from ybhL, sequence agtacatacgtttacgctgcgtcgatgcacagcctcatcattttgcagtatccttaagatAttccttatatcttcaggaga; repressed by YjjQ. Weak evidence.
